# uncharacterized protein
KEGG ortholog K09937

Genes in model organisms:
- Escherichia coli K-12 MG1655: yjeT
- Pseudomonas aeruginosa PAO1: PA4940
